Type: chemical
Organism: Homo sapiens

Targets:
1. [this chemical] down-regulates MET by chemical inhibition. Other

Regulator: 6-[difluoro-[6-(1-methyl-4-pyrazolyl)-[1,2,4]triazolo[4,3-b]pyridazin-3-yl]methyl]quinoline
Identifier: CHEBI:91417